# CyclinY/CDK16
Type: complex
Organism: Homo sapiens
Identifier: SIGNOR-C540
Members: CDK16, CCNY

Curated causal relations that act on it:
CCNY (Cyclin-Y) is a component of CyclinY/CDK16 (complex).
  Evidence (PMID 30992425): CDK16 (also known as PCTAIRE1 or PCTK1) is an atypical member of the cyclin-dependent kinase (CDK) family that forms an active complex with cyclin Y (CCNY).

CDK16 (Cyclin-dependent kinase 16) is a component of CyclinY/CDK16 (complex).
  Evidence (PMID 30992425): CDK16 (also known as PCTAIRE1 or PCTK1) is an atypical member of the cyclin-dependent kinase (CDK) family that forms an active complex with cyclin Y (CCNY).